codonoposide
Homo sapiens, Comparative Toxicogenomics Database, MeSH C463759

Codonoposide results in increased activity of protein:
- CASP3, CASP8, CASP9 (PMID 15863893)

Codonoposide results in decreased expression of protein:
- BAX, XIAP (PMID 15863893)

Codonoposide affects the localization of protein:
- CYCS, DIABLO (PMID 15863893)

Interactions in context:
- codonoposide results in increased cleavage of and affects the localization of BID protein (PMID 15863893)
